 serine / alanine / glycine / cycloserine:H+symporter (D-serine/D-alanine/glycine transporter, cycA, UniProt P0AAE1)

Organism: Escherichia coli O157:H7

Transport:
L-Alanine: Periplasmic Space => Cytosol; Hydrogen Ion: Periplasmic Space => Cytosol (Active); transporter in Inner Membrane
Glycine: Periplasmic Space => Cytosol; Hydrogen Ion: Periplasmic Space => Cytosol (Active); transporter in Inner Membrane
Glycine: Extracellular Space => Periplasmic Space; Hydrogen Ion: Extracellular Space => Periplasmic Space (Active); transporter in Outer Membrane
L-Alanine: Extracellular Space => Periplasmic Space; Hydrogen Ion: Extracellular Space => Periplasmic Space; transporter in Outer Membrane
L-Serine: Extracellular Space => Periplasmic Space; Hydrogen Ion: Extracellular Space => Periplasmic Space; transporter in Outer Membrane
D-Alanine: Periplasmic Space => Cytosol; Hydrogen Ion: Periplasmic Space => Cytosol; transporter in Inner Membrane
D-Serine: Periplasmic Space => Cytosol; Hydrogen Ion: Periplasmic Space => Cytosol

Function:
Involved in transport. Permease that is involved in the transport across the cytoplasmic membrane of D-alanine, D-serine and glycine.